Automatic matches of the figure's words to Homo sapiens gene names (unchecked): GIP, PHETA1, PC, PEPC, CIT, PEPE

Caption: Sub-network with a size cut-off of 28 between D-glucose and L-phenylalanine in S. cerevisiae iMM904. Dark gray rectangles represent reactions, light gray circles represent metabolites. The nomenclature of reaction and metabolite names are consistent with iMM904 genome-scale metabolic model. The source and the target metabolite is glc-D_c and phe-L_c respectively (shown in boldface and italics). We note that the synthesis of L-phenylalanine involves several metabolites from different compartments. The reactions in this pathway and the seed metabolites can be found in Supplementary Results 5.1 and Supplementary Table respectively.
Paper: Enumerating all possible biosynthetic pathways in metabolic networks. Aarthi Ravikrishnan, et al. Sci Rep. 2018;8:9932. PMC6028704, Figure 1
Pathway figure: Sub-network with a size cut-off  of 28 between D-glucose and L-phenylalanine in S
